# connector enhancer of kinase suppressor of Ras 2
KEGG ortholog K17536
Symbol: CNKSR2, CNK2, KSR2

Pathways
MAPK signaling pathway - fly (map04013)

Diseases
X-linked syndromic intellectual developmental disorder (H00658)

Functional classification
KEGG Orthology (KO) > Brite Hierarchies > Protein families: signaling and cellular processes > Domain-containing proteins not elsewhere classified
Domain-containing proteins not elsewhere classified > PDZ domain-containing proteins > Other PDZ domain-containing proteins

Genes in model organisms
Homo sapiens (human): CNKSR2
Mus musculus (house mouse): Cnksr2
Drosophila melanogaster (fruit fly): cnk
Rattus norvegicus (rat): Cnksr2
Danio rerio (zebrafish): cnksr2b, cnksr2a, si:ch211-26b3.4

References
Liu L et al. Proteomic characterization of the dynamic KSR-2 interactome, a signaling scaffold complex in MAPK pathway. Biochim Biophys Acta 1794:1485-95 (2009) doi:10.1016/j.bbapap.2009.06.016
Lanigan TM et al. Human homologue of Drosophila CNK interacts with Ras effector proteins Raf and Rlf. FASEB J 17:2048-60 (2003) doi:10.1096/fj.02-1096com
